Reaction: Dag hs 18 1 20 4 + ATP = Pa hs 18 1 20 4 + ADP
Not balanced or not checked.
Compounds:
- Dag hs 18 1 20 4 (MNXM146138; biggM:dag_hs_18_1_20_4)
- ATP (MNXM3; chebi:30616), C10H12N5O13P3, charge -4, SMILES NC1=NC=NC2=C1N=CN2[C@@H]1O[C@H](COP(=O)([O-])OP(=O)([O-])OP(=O)([O-])[O-])[C@@H](O)[C@H]1O
- Pa hs 18 1 20 4 (MNXM147255; biggM:pa_hs_18_1_20_4)
- ADP (MNXM40333; chebi:456216), C10H12N5O10P2, charge -3, SMILES NC1=NC=NC2=C1N=CN2[C@@H]1O[C@H](COP(=O)([O-])OP(=O)([O-])[O-])[C@@H](O)[C@H]1O

The same reaction in each source database:
- BiGG: ATP C10H12N5O13P3 + Dag hs 18 1 20 4[c] = ADP C10H12N5O10P2 + H+ + Pa hs 18 1 20 4[c]

Names: DAGK hs 18 1 20 4

Source identifiers: BiGG DAGK_hs_18_1_20_4
MetaNetX MNXR97125
